Regulon: SinR regulon
Organism: Bacillus licheniformis DSM 13
Source: RegPrecise 3
Regulator type: Transcription factor
Regulation mode: repressor
Size: 19 genes in 3 operons
Method: comparative genomics reconstruction; positions are relative to the first gene's start codon
Biological process: Biofilm formation
Effector: SinI, antirepressor protein
Regulator family: XRE
Regulator locus tag: BLi02636
Regulog: SinR - Bacillales

Regulated operons:
Operon yqxM-sipW-tasA
  Site: GTTCTTTAAAACGAAC at -55 (score 5.9)
  yqxM (BLi02639): Lipoprotein for biofilm formation
  sipW (BLi02638): Signal peptidase SipW (EC 3.4.21.89), required for TasA secretion
  tasA (BLi02637): Stationary phase secreted protein TasA, major protein component of biofilm matrix
Operon epsA-epsB-epsC-epsD-epsE-epsF-epsG-epsH-epsI-epsJ-epsK-epsL-epsM-epsN-epsO
  Site: GTTCTCTAAAAAGAAC at -106 (score 6.1)
  epsA (BLi03694): Possible capsular polysaccharide biosynthesis protein
  epsB (BLi03693): Capsular polysaccharide biosynthesis protein
  epsC (BLi03692): Capsular polysaccharide biosynthesis protein
  epsD (BLi03691): Putative glycosyltransferase
  epsE (BLi03690): Family II glycosyltransferase/flagellar clutch
  epsF (BLi03689): Putative glycosyltransferase
  epsG (BLi03688): Putative transmembrane protein
  epsH (BLi03687): Glycosyltransferase
  epsI (BLi03686): Putative pyruvyl transferase
  epsJ (BLi03685): Putative glycosyltransferase involved in pellicle formation
  epsK (BLi03684): Uncharacterized membrane protein
  epsL (BLi03683): Sugar transferase
  epsM (BLi03682): Putative O-acetyltransferase involved in pellicle formation
  epsN (BLi03681): Putative pyridoxal phosphate-dependent aminotransferase
  epsO (BLi03680): Putative pyruvyl transferase
Operon slr
  Site: GTTCTTTTTAGAGAAC at -145 (score 6.1)
  slr (BLi03695): Transcriptional repressor of cell separation and motility/antirepressor of SinR
